Organism: Arabidopsis thaliana
Source: ATRM (Arabidopsis Transcriptional Regulatory Map)

Repressed targets (3):
- EGL3 (AT1G63650), basic helix-loop-helix (bHLH) DNA-binding superfamily protein: PMID 17616737
- MYB109 (AT3G55730), myb domain protein 109: PMID 17616737
- MYB34 (AT5G60890), myb domain protein 34: PMID 17616737

Regulon: WRKY26 regulon
Regulator gene: AT5G07100, WRKY DNA-binding protein 26
